Text mining of the figure suggests these Homo sapiens genes: UCHL1, ZUP1, CTAA1, LNPEP, SERPINB6, HACD1, CAP1, SORBS1, BRD4, CAP2, PSMA1, PSMA2, PSMA3, PSMA4, PSMA5, PSMA6, PSMA7, PSMA8, PSMB1, PSMB10, PSMB2, PSMB3, PSMB4, PSMB5, PSMB6, PSMB7, PSMB8, PSMB9, PSMC1, PSMC2, PSMC3, PSMC4, PSMC5, PSMC6, PSMD1, PSMD10, PSMD11, PSMD12, PSMD13, PSMD14, PSMD2, PSMD3, PSMD4, PSMD5, PSMD6, PSMD7, PSMD8, PSMD9, PSME1, PSME2, PSME3, PSMF1, SEM1, USP5, SMC3

Caption: Ubiquitin Proteasome Pathway. Ubiquitin is activated and sequentially linked to the protein to form a poly-ubiquitin chain, targeting the substrate for: degradation, autophagy and cell signaling transduction.
Paper: Life and death in the trash heap: the ubiquitin proteasome pathway and UCHL1 in brain aging, neurodegenerative disease and cerebral Ischemia. Steven H. Graham, et al. Ageing Res Rev. ;34:30-38. PMC5250550, F1
Pathway figure: Ubiquitin Proteasome Pathway
